Pro-survival signaling of neuroprotectin D1
Organism: Homo sapiens. WikiPathways WP5182.
Classified as: Alzheimer's disease; Parkinson's disease; retinal pigment epithelial cell; neurodegenerative pathway

Uncompensated oxidative stress triggers neuroprotectin D1 to inhibit caspase activity via the intrinsic mitochondrial pathway and via the stimulation of BIRC3 leading to pro-survival stimuli. By inhibiting the formation of the Bax/Bcl-xL complex in the mitochondrial membrane, NPD1 decreases the release of Cytochrome c leading to a lower pro-apoptotic activity. Furthermore, NPD1 inhibits the internalization of death-inducing signaling complex (DISC) which is involved in the initiation of apoptosis, thereby promoting survival of the cell. The neuroprotective effect of NPD1 therefore contributes to the management of diseases like Alzheimer's disease, stroke, age-related macular degeneration, traumatic brain injury, Parkinson's disease and other neurodegenerations.

Interactions:
- TNFR1 (TNFRSF1A):TRAF2:TRADD:TNF:RIP1 (RIPK1) complex -> Procaspase-8:RIP3 (RIPK3):TNFR1 (TNFRSF1A):TRAF2:TRADD:TNF:RIP1 (RIPK1) complex (inhibited by BIRC3; dashed line)
- Procaspase-8:RIP3 (RIPK3):TNFR1 (TNFRSF1A):TRAF2:TRADD:TNF:RIP1 (RIPK1) complex stimulates FADD:TRADD:TRAF2:RIP1 (RIPK1):RIP3 (RIPK3) {P} complex
- Procaspase-8:RIP3 (RIPK3):TNFR1 (TNFRSF1A):TRAF2:TRADD:TNF:RIP1 (RIPK1) complex stimulates CASP8
- FADD:TRADD:TRAF2:RIP1 (RIPK1):RIP3 (RIPK3) {P} complex stimulates [Necroptosis]
- CASP8 stimulates (CASP3, CASP7)
- (CASP3, CASP7) stimulates [Apoptosis]
- Uncompensated oxidative stress stimulates NPD1
- NPD1 stimulates BIRC3
- NPD1 stimulates PP2A (PPP2CB)
- BIRC3 -| (CASP3, CASP7)
- PP2A (PPP2CB) -| BCL2L1 {P}
- BCL2L1 {P} => BCL2L1
- BCL2L1 binds BCL2L1:BAX complex
- TRAF2 modifies RIP3 (RIPK3) {P}
- Procaspase-8 cleaves CASP8 (In the DISC complex, the inactive Procaspase-8 is cleaved into the active compound Caspase-8)
- BAX binds BCL2L1:BAX complex
- mitochondria -> CYCS (inhibited by [Neuroprotection pathway])
- CYCS stimulates CASP9
- CASP9 stimulates Apoptososome
- Apoptososome stimulates [Apoptosis]

Genes and proteins (16): PPP2CB, TNFRSF1A, BCL2L1, BIRC3, CASP9, RIPK3, CYCS, TRAF2, CASP3, FADD, CASP8, CASP7, TRADD, BAX, TNF, RIPK1

Metabolites: NPD1

Linked pathways: Apoptosis; Necroptosis; Neuroprotection pathway
Diagram labels: Retinal pigment epithelial cell; Legend; Protein; Internalization; Metabolite; Pathway; Stimulation; Conversion; Phosphorylates; Binding; Ser-62; Cleavage; Inhibition; Modification; Releases
Notes on components:
- BCL2L1: "Bcl-xL" originally
- CASP9: "Caspase-9" originally
- CYCS: "Cytochrome c" originally
- BCL2L1 {P}: "Bcl-xL" originally
- CASP3: "Caspase-3" originally
- CASP8: "Caspase-8" originally
References:
- Asatryan A et al. (2017) Molecular mechanisms of signaling via the docosanoid neuroprotectin D1 for cellular homeostasis and neuroprotection. J Biol Chem. PMID 28615451